Vpu mediated degradation of CD4
Signed pathway graph from Reactome. Organism: Homo sapiens.
Genes (4): BTRC, CD4, RPS27A, SKP1

- CD4:Vpu complex is a complex of CD4, Vpu protein
- CD4:Vpu:beta-TrCP 1 is a complex of CD4:Vpu complex, BTRC
- CD4:Vpu:beta-TrCP 1:Skp1 complex is a complex of CD4:Vpu:beta-TrCP 1, SKP1
- UniProt:P62988 RPS27A subunit 1 76 1-76 is released or formed from 26S Proteasome, multiubiquitinated CD4:Vpu:beta-TrCP 1:Skp1 complex
- UniProt:P62988 RPS27A subunit 1 76 subunit 1 76 1-76 is released or formed from multiubiquitinated CD4:Vpu:beta-TrCP 1:Skp1 complex
- multiubiquitinated CD4:Vpu:beta-TrCP 1:Skp1 complex is a complex of  1-76, UniProt:P62988 RPS27A subunit 1 76 subunit 1 76 1-76, UniProt:P62988 RPS27A subunit 1 76 1-76, CD4:Vpu:beta-TrCP 1:Skp1 complex
-  1-76 is released or formed from multiubiquitinated CD4:Vpu:beta-TrCP 1:Skp1 complex
- Vpu:beta-TrCP1:Skp1 complex is a complex of multiubiquitinated CD4:Vpu:beta-TrCP 1:Skp1 complex